Relations between molecules in a Homo sapiens pathway from PANTHER.
These relations were computed from reaction records, so a cited paper may support only one of the underlying steps.

- hydrogen peroxide affects SNCA [PMID 19857570].
- Each of 2'-deoxyadenosine, iron atom, reactive oxygen species, fatty acid affects SNCA.
- hydroxy group affects HIF1A.
- N-methyl-4-phenylpyridinium affects NDUFV2; SNCA [PMID 16678164, 17131421, 19287320, 23441691, 23754278, 26056851 and 9 more].
- Each of CUL1, FBXW11, FBXW7, PRKN changes the state of CCNE1, CCNE2.
- Each of HSPA1A, HSPA1B, HSPA1L, HSPA2, HSPA5, HSPA6, HSPA8, HSPA9 changes the state of GPR37, GPR37L1, PRKN, SNCA.
- Each of NDUFV2, SNCB, SNCG, TOR1A, TOR2A, UCHL1 changes the state of SNCA.
- SLC6A3 changes the state of NDUFV2; SNCA [PMID 17250655, 19287320, 23754278, 24841869, 29908239].
- SNCA changes the state of PLD2, PSMA1, PSMA2, PSMA3, PSMA4, PSMA5, PSMA6, PSMA7, PSMA8, PSMB1, PSMB10, PSMB3, PSMB7.
- Each of STUB1, UBE2J2 changes the state of GPR37, GPR37L1, PRKN.
- UBE2L3 changes the state of PRKN, SEPTIN1, SEPTIN2, SEPTIN4, SEPTIN5, TH; SNCA [PMID 11431533, 11588587, 15944382].
- UBE2L6 changes the state of PRKN, SEPTIN1, SEPTIN2, SEPTIN4, SEPTIN5, TH; SNCA [PMID 12377775, 15064394, 15882441, 18065497, 18070888, 22065755].
- Each of BLK, FGR, HCK, LCK, LYN, YES1 controls phosphorylation of SNCA [PMID 11078745, 12096713].
- Each of CSK, CSNK1A1L, CSNK2A2, CSNK2A3, CSNK2B, FRK, GRK3 controls phosphorylation of SNCA.
- CSNK1A1 controls phosphorylation of SNCA [PMID 10617630, 10852916, 11813001, 12505616, 14579119, 14645218 and 87 more].
- Each of CSNK1D, CSNK1E, CSNK1G2, CSNK1G3 controls phosphorylation of SNCA [PMID 32461689, 37252975].
- Each of FYN, SRC controls phosphorylation of SNCA [PMID 11078745, 11162638, 11744621, 11821392, 12096713, 12893833 and 3 more].
- GRK2 controls phosphorylation of SNCA [PMID 10617630, 10852916, 11813001, 12505616, 14579119, 14645218 and 84 more].
- SNCA controls phosphorylation of ELK1, MAPK1, MAPK10, MAPK12, MAPK14, MAPK15, MAPK3, MAPK7, MAPK8, MAPK9.
- Each of BLK, CSK, CSNK1A1, CSNK1A1L, CSNK1D, CSNK1E, CSNK1G2, CSNK1G3, CSNK2A2, CSNK2A3, CSNK2B, FGR, FRK, FYN, GRK2, GRK3, HCK, LCK, LYN, SRC, YES1 controls transport of SNCA.
- Each of HSPA1A, HSPA1B, HSPA1L, HSPA2, HSPA5, HSPA6, HSPA8, HSPA9, STUB1, UBE2J2 controls transport of GPR37, GPR37L1, PRKN.
- dioxygen is consumed under control of NDUFV2.
- L-tyrosine is consumed under control of SNCA, TH.
- hydroxy group is consumed under control of PSMA1, PSMA2, PSMA3, PSMA4, PSMA5, PSMA6, PSMA7, PSMA8, PSMB1, PSMB10, PSMB3, PSMB7.
- dioxygen is used to produce hydrogen peroxide [PMID 11514595, 15677770, 15972824, 16275926, 17607945, 18192505 and 9 more]; reactive oxygen species.
- L-tyrosine is used to produce L-dopa [PMID 5294951, 9920892, 10727395].
- 1-methyl-4-phenyl-1,2,3,6-tetrahydropyridine is used to produce N-methyl-4-phenylpyridinium.
- NDUFV2 controls production of hydrogen peroxide, reactive oxygen species.
- Each of SNCA, TH controls production of L-dopa.
- Found in complexes with one another: CUL1, FBXW11, PRKN [PMID 10097128, 10230406, 10644755, 14681455, 14743216, 15070733 and 3 more].
- Found in complexes with one another: CUL1, FBXW7, PRKN [PMID 11565034, 11585921, 14681455, 15520277, 17298674, 24298052 and 2 more].
- Found in complexes with one another: PRKN, SNCA, SNCAIP.
- Found in complexes with one another: CASK, PRKN.
- Found in complexes with one another: GPR37, PRKN.
- Found in complexes with one another: GPR37L1, PRKN.
- Found in complexes with one another: PRKN, SEPTIN1.
- Found in complexes with one another: PRKN, SEPTIN2.
- Found in complexes with one another: PRKN, SEPTIN4.
- Found in complexes with one another: PRKN, SEPTIN5.
- Found in complexes with one another: PRKN, TH.
- Found in complexes with one another: SFN, SNCA.
- Found in complexes with one another: SNCA, YWHAB.
- Found in complexes with one another: SNCA, YWHAE.
- Found in complexes with one another: SNCA, YWHAG.
- Found in complexes with one another: SNCA, YWHAH.
- Found in complexes with one another: SNCA, YWHAQ.
- Found in complexes with one another: SNCA, YWHAZ.
- Found in complexes with one another: SEPTIN1, STX12.
- Found in complexes with one another: SEPTIN2, STX12.
- Found in complexes with one another: SEPTIN4, STX12.
- Found in complexes with one another: SEPTIN5, STX12.
- Found in complexes with one another: SEPTIN1, STX7.
- Found in complexes with one another: SEPTIN2, STX7.
- Found in complexes with one another: SEPTIN4, STX7.
- Found in complexes with one another: SEPTIN5, STX7.

Genes (89): BLK, CASK, CCNE1, CCNE2, CSK, CSNK1A1, CSNK1A1L, CSNK1D, CSNK1E, CSNK1G2, CSNK1G3, CSNK2A2, CSNK2A3, CSNK2B, CUL1, ELK1, FBXW11, FBXW7, FGR, FRK, FYN, GPR37, GPR37L1, GRK2, GRK3, HCK, HIF1A, HSPA1A, HSPA1B, HSPA1L, HSPA2, HSPA5, HSPA6, HSPA8, HSPA9, LCK, LYN, MAPK1, MAPK10, MAPK12, MAPK14, MAPK15, MAPK3, MAPK7, MAPK8, MAPK9, NDUFV2, PLD2, PRKN, PSMA1, PSMA2, PSMA3, PSMA4, PSMA5, PSMA6, PSMA7, PSMA8, PSMB1, PSMB10, PSMB3, PSMB7, SEPTIN1, SEPTIN2, SEPTIN4, SEPTIN5, SFN, SLC6A3, SNCA, SNCAIP, SNCB, SNCG, SRC, STUB1, STX12, STX7, TH, TOR1A, TOR2A, UBE2J2, UBE2L3, UBE2L6, UCHL1, YES1, YWHAB, YWHAE, YWHAG, YWHAH, YWHAQ, YWHAZ
Small molecules (11): 1-methyl-4-phenyl-1,2,3,6-tetrahydropyridine; 2'-deoxyadenosine; L-dopa; L-tyrosine; N-methyl-4-phenylpyridinium; dioxygen; fatty acid; hydrogen peroxide; hydroxy group; iron atom; reactive oxygen species

Pathway: Parkinson disease